Estradiol (part 28 of 36)
Homo sapiens, Comparative Toxicogenomics Database, MeSH D004958

- [Estradiol co-treated with TGFB1 protein] results in increased expression of SLC22A3 mRNA (PMID 30165855)
- Estradiol inhibits the reaction [SLC22A3 protein results in increased uptake of 1-Methyl-4-phenylpyridinium] (PMID 12110607)
- [Estradiol co-treated with Tetrachlorodibenzodioxin] results in increased expression of SLC22A4 mRNA (PMID 19619570)
- [Estradiol co-treated with TGFB1 protein] results in increased expression of SLC22A4 mRNA (PMID 30165855)
- Estradiol inhibits the reaction [SLC23A2 protein results in increased uptake of Ascorbic Acid] (PMID 17092984)
- [Estradiol co-treated with Tetrachlorodibenzodioxin] results in decreased expression of SLC24A3 mRNA (PMID 19619570)
- [Estradiol co-treated with TGFB1 protein] results in decreased expression of SLC25A18 mRNA (PMID 30165855)
- [Estradiol co-treated with TGFB1 protein] results in decreased expression of SLC25A19 mRNA (PMID 30165855)
- [Estradiol co-treated with TGFB1 protein] results in decreased expression of SLC25A22 mRNA (PMID 30165855)
- [Estradiol co-treated with TGFB1 protein] results in decreased expression of SLC25A33 mRNA (PMID 30165855)
- [Estradiol co-treated with TGFB1 protein] results in increased expression of SLC25A37 mRNA (PMID 30165855)
- [Estradiol co-treated with TGFB1 protein] results in decreased expression of SLC25A4 mRNA (PMID 30165855)
- [Estradiol co-treated with Tetrachlorodibenzodioxin] results in decreased expression of SLC26A2 mRNA (PMID 19619570)
- [Estradiol co-treated with TGFB1 protein] results in increased expression of SLC26A2 mRNA (PMID 30165855)
- [Progesterone co-treated with Estradiol] results in increased expression of SLC26A2 mRNA (PMID 17404688)
- Estradiol inhibits the reaction [SLC26A6 protein results in increased transport of Bicarbonates] (PMID 35500753)
- Estradiol inhibits the reaction [SLC26A6 protein results in increased transport of Oxalates] (PMID 35500753)
- [Estradiol co-treated with Norethindrone Acetate] results in increased expression of SLC26A8 mRNA (PMID 22217510)
- [Estradiol co-treated with TGFB1 protein] results in decreased expression of SLC27A2 mRNA (PMID 30165855)
- [Estradiol co-treated with Tetrachlorodibenzodioxin] results in increased expression of SLC27A6 mRNA (PMID 19619570)
- [Estradiol co-treated with TGFB1 protein] results in increased expression of SLC27A6 mRNA (PMID 30165855)
- [Estradiol co-treated with TGFB1 protein] results in increased expression of SLC29A1 mRNA (PMID 30165855)
- [Estradiol co-treated with TGFB1 protein] results in decreased expression of SLC29A2 mRNA (PMID 30165855)
- [Estradiol co-treated with TGFB1 protein] results in decreased expression of SLC29A3 mRNA (PMID 30165855)
- [Estradiol co-treated with TGFB1 protein] results in increased expression of SLC29A4 mRNA (PMID 30165855)
- [Progesterone co-treated with Estradiol] results in decreased expression of SLC2A1 protein (PMID 15350188)
- [Estradiol co-treated with TGFB1 protein] results in decreased expression of SLC2A12 mRNA (PMID 30165855)
- [Estradiol co-treated with TGFB1 protein] results in decreased expression of SLC2A3 mRNA (PMID 30165855)
- [Estradiol co-treated with TGFB1 protein] results in increased expression of SLC2A6 mRNA (PMID 30165855)
- [Estradiol co-treated with TGFB1 protein] results in decreased expression of SLC2A9 mRNA (PMID 30165855)
- [Estradiol co-treated with Progesterone] results in increased expression of SLC30A2 mRNA (PMID 20660070)
- Estradiol inhibits the reaction [Copper results in decreased expression of SLC31A1 protein] (PMID 19685012)
- Estradiol promotes the reaction [Copper affects the expression of SLC31A1 mRNA] (PMID 19685012)
- [Estradiol co-treated with TGFB1 protein] results in increased expression of SLC35C1 mRNA (PMID 30165855)
- [Estradiol co-treated with TGFB1 protein] results in increased expression of SLC35F3 mRNA (PMID 30165855)
- [Estradiol co-treated with Progesterone] results in increased expression of SLC37A4 mRNA (PMID 20660070)
- [Estradiol co-treated with TGFB1 protein] results in increased expression of SLC38A4 mRNA (PMID 30165855)
- [Estradiol co-treated with TGFB1 protein] results in increased expression of SLC38A5 mRNA (PMID 30165855)
- [Estradiol co-treated with TGFB1 protein] results in increased expression of SLC39A10 mRNA (PMID 30165855)
- [Estradiol co-treated with Progesterone] results in increased expression of SLC39A14 mRNA (PMID 20660070)
- [Estradiol co-treated with Progesterone] results in increased expression of SLC39A8 mRNA (PMID 20660070)
- [Estradiol co-treated with Progesterone] results in increased expression of SLC3A1 mRNA (PMID 20660070)
- [Estradiol co-treated with TGFB1 protein] results in decreased expression of SLC3A2 mRNA (PMID 30165855)
- [Estradiol co-treated with Progesterone] results in decreased expression of SLC40A1 mRNA (PMID 20660070)
- [Estradiol co-treated with Progesterone] results in increased expression of SLC44A2 mRNA (PMID 20660070)
- [Estradiol co-treated with Progesterone] results in increased expression of SLC44A3 mRNA (PMID 20660070)
- [Estradiol co-treated with TGFB1 protein] results in decreased expression of SLC44A3 mRNA (PMID 30165855)
- [Estradiol co-treated with TGFB1 protein] results in increased expression of SLC45A3 mRNA (PMID 30165855)
- [Estradiol co-treated with TGFB1 protein] results in decreased expression of SLC45A4 mRNA (PMID 30165855)
- [Estradiol co-treated with TGFB1 protein] results in increased expression of SLC46A3 mRNA (PMID 30165855)
- [Estradiol co-treated with Progesterone] results in decreased expression of SLC47A1 mRNA (PMID 20660070)
- [Estradiol co-treated with TGFB1 protein] results in decreased expression of SLC47A1 mRNA (PMID 30165855)
- [Progesterone co-treated with Estradiol] results in increased expression of SLC47A1 mRNA (PMID 17404688)
- [Estradiol co-treated with TGFB1 protein] results in decreased expression of SLC47A2 mRNA (PMID 30165855)
- [Estradiol co-treated with TGFB1 protein] results in decreased expression of SLC48A1 mRNA (PMID 30165855)
- [Estradiol co-treated with Norethindrone Acetate] results in increased expression of SLC49A4 mRNA (PMID 22217510)
- [Estradiol co-treated with TGFB1 protein] results in increased expression of SLC4A3 mRNA (PMID 30165855)
- [Estradiol co-treated with Progesterone] results in decreased expression of SLC4A7 mRNA (PMID 20660070)
- [Estradiol co-treated with TGFB1 protein] results in decreased expression of SLC52A1 mRNA (PMID 30165855)
- [Estradiol co-treated with Progesterone] results in increased expression of SLC5A9 mRNA (PMID 20660070)
- [Estradiol co-treated with TGFB1 protein] results in increased expression of SLC66A1LP mRNA (PMID 30165855)
- [Estradiol co-treated with TGFB1 protein] results in decreased expression of SLC67A1 mRNA (PMID 30165855)
- [Progesterone co-treated with Estradiol] results in decreased expression of SLC6A11 mRNA (PMID 18692832)
- [Estradiol co-treated with TGFB1 protein] results in increased expression of SLC6A17 mRNA (PMID 30165855)
- [Estradiol co-treated with Tetrachlorodibenzodioxin] results in increased expression of SLC6A6 mRNA (PMID 19619570)
- [Estradiol co-treated with TGFB1 protein] results in decreased expression of SLC6A9 mRNA (PMID 30165855)
- [Estradiol co-treated with TGFB1 protein] results in decreased expression of SLC7A11 mRNA (PMID 30165855)
- [Progesterone co-treated with Estradiol] results in increased expression of SLC7A2 mRNA (PMID 17404688)
- [Estradiol co-treated with TGFB1 protein] results in decreased expression of SLC7A4 mRNA (PMID 30165855)
- [Estradiol co-treated with TGFB1 protein] results in decreased expression of SLC7A5 mRNA (PMID 30165855)
- [Estradiol co-treated with TGFB1 protein] results in decreased expression of SLC7A8 mRNA (PMID 30165855)
- [Progesterone co-treated with Estradiol] results in increased expression of SLC7A8 mRNA (PMID 17404688)
- [Estradiol co-treated with TGFB1 protein] results in increased expression of SLC8A1 mRNA (PMID 30165855)
- Progesterone inhibits the reaction [Estradiol results in increased expression of SLC8A1 mRNA] (PMID 21795739)
- [Estradiol co-treated with TGFB1 protein] results in increased expression of SLC9A5 mRNA (PMID 30165855)
- [Estradiol co-treated with TGFB1 protein] results in decreased expression of SLC9A9 mRNA (PMID 30165855)
- [Estradiol co-treated with Progesterone] results in decreased expression of SLCO2A1 mRNA (PMID 20660070)
- [Estradiol co-treated with TGFB1 protein] results in increased expression of SLCO2A1 mRNA (PMID 30165855)
- [Estradiol co-treated with TGFB1 protein] results in decreased expression of SLCO3A1 mRNA (PMID 30165855)
- [Progesterone co-treated with Estradiol] results in decreased expression of SLCO3A1 mRNA (PMID 17404688)
- [Estradiol co-treated with TGFB1 protein] results in decreased expression of SLCO4A1 mRNA (PMID 30165855)
- [Estradiol co-treated with TGFB1 protein] results in increased expression of SLFN5 mRNA (PMID 30165855)
- [Estradiol co-treated with TGFB1 protein] results in increased expression of SLIT3 mRNA (PMID 30165855)
- [Estradiol co-treated with Progesterone] results in decreased expression of SLITRK4 mRNA (PMID 20660070)
- [Estradiol co-treated with TGFB1 protein] results in decreased expression of SLITRK5 mRNA (PMID 30165855)
- [Estradiol co-treated with Norethindrone Acetate] results in increased expression of SLPI mRNA (PMID 22217510)
- [Estradiol co-treated with Tetrachlorodibenzodioxin] results in decreased expression of SLPI mRNA (PMID 19619570)
- [Estradiol co-treated with TGFB1 protein] results in decreased expression of SLPI mRNA (PMID 30165855)
- [Estradiol co-treated with Progesterone] results in decreased expression of SMAD3 mRNA (PMID 20660070)
- Fulvestrant inhibits the reaction [Estradiol results in decreased phosphorylation of SMAD3 protein] (PMID 24308608, 26407941)
- Genistein inhibits the reaction [Estradiol results in decreased phosphorylation of SMAD3 protein] (PMID 26407941)
- [Estradiol co-treated with TGFB1 protein] results in increased expression of SMAD6 mRNA (PMID 30165855)
- [Estradiol co-treated with TGFB1 protein] results in increased expression of SMAD7 mRNA (PMID 30165855)
- [Estradiol co-treated with Norethindrone Acetate] results in increased expression of SMAP2 mRNA (PMID 22217510)
- [Estradiol co-treated with TGFB1 protein] results in decreased expression of SMARCD2 mRNA (PMID 30165855)
- [Estradiol co-treated with TGFB1 protein] results in decreased expression of SMIM10 mRNA (PMID 30165855)
- [Estradiol co-treated with TGFB1 protein] results in decreased expression of SMIM10L2A mRNA (PMID 30165855)
- [Estradiol co-treated with Progesterone] results in increased expression of SMOC2 mRNA (PMID 20660070)
- [Estradiol co-treated with TGFB1 protein] results in decreased expression of SMOC2 mRNA (PMID 30165855)
- [Estradiol co-treated with TGFB1 protein] results in increased expression of SMOX mRNA (PMID 30165855)
- [Estradiol co-treated with TGFB1 protein] results in decreased expression of SMPDL3B mRNA (PMID 30165855)
- [Estradiol co-treated with TGFB1 protein] results in increased expression of SMTN mRNA (PMID 30165855)
- [Estradiol co-treated with TGFB1 protein] results in increased expression of SMURF1 mRNA (PMID 30165855)
- [Estradiol co-treated with TGFB1 protein] results in increased expression of SMURF2 mRNA (PMID 30165855)
- [Estradiol co-treated with Progesterone] results in increased expression of SMYD3 mRNA (PMID 20660070)
- 3,3'-diindolylmethane inhibits the reaction [Estradiol results in increased expression of SNAI1 protein] (PMID 28844962)
- AG 1879 inhibits the reaction [Estradiol results in increased expression of SNAI1 protein] (PMID 35044086)
- [Estradiol co-treated with TGFB1 protein] results in increased expression of SNAI1 mRNA (PMID 30165855)
- Fulvestrant inhibits the reaction [Estradiol results in increased expression of SNAI1 mRNA] (PMID 25690688)
- Fulvestrant inhibits the reaction [Estradiol results in increased expression of SNAI1 protein] (PMID 25690688, 27539251, 28844962)
- 3,3'-diindolylmethane inhibits the reaction [Estradiol results in increased expression of SNAI2 protein] (PMID 28844962)
- AG 1879 inhibits the reaction [Estradiol results in increased expression of SNAI2 protein] (PMID 35044086)
- [Arsenic co-treated with Estradiol] results in decreased expression of SNAI2 mRNA (PMID 33047385)
- [Estradiol co-treated with TGFB1 protein] results in increased expression of SNAI2 mRNA (PMID 30165855)
- Fulvestrant inhibits the reaction [Estradiol results in increased expression of SNAI2 mRNA] (PMID 25690688)
- Fulvestrant inhibits the reaction [Estradiol results in increased expression of SNAI2 protein] (PMID 28844962)
- plerixafor inhibits the reaction [Estradiol results in increased expression of SNAI2 protein] (PMID 28844962)
- [Arsenic co-treated with Estradiol] results in increased expression of SNAI3 mRNA (PMID 33047385)
- [Estradiol co-treated with TGFB1 protein] results in decreased expression of SNAI3 mRNA (PMID 30165855)
- [Estradiol co-treated with TGFB1 protein] results in increased expression of SNCAIP mRNA (PMID 30165855)
- [Progesterone co-treated with Estradiol] results in decreased expression of SNCAIP mRNA (PMID 17404688)
- [Estradiol co-treated with TGFB1 protein] results in increased expression of SNTA1 mRNA (PMID 30165855)
- [Estradiol co-treated with TGFB1 protein] results in decreased expression of SNTB1 mRNA (PMID 30165855)
- [Estradiol co-treated with Norethindrone Acetate] results in increased expression of SNX3 mRNA (PMID 22217510)
- [Estradiol co-treated with TGFB1 protein] results in increased expression of SOBP mRNA (PMID 30165855)
- Estradiol inhibits the reaction [afimoxifene results in increased expression of SOCS1 mRNA] (PMID 16849584)
- [Progesterone co-treated with Estradiol] results in increased expression of SOCS1 mRNA (PMID 17404688)
- [Estradiol co-treated with Progesterone] results in increased expression of SOCS2 mRNA (PMID 20660070)
- Fulvestrant inhibits the reaction [Estradiol results in increased expression of SOCS3 mRNA] (PMID 16055089)
- [Estradiol co-treated with Medroxyprogesterone Acetate] results in increased activity of SOD1 protein (PMID 11756571, 12093828)
- [Estradiol co-treated with Medroxyprogesterone Acetate] results in increased expression of SOD1 mRNA (PMID 11756571, 12093828)
- [Estradiol deficiency co-treated with Medroxyprogesterone Acetate deficiency] results in decreased activity of SOD1 protein (PMID 11756571)
- [Estradiol deficiency co-treated with Medroxyprogesterone Acetate deficiency] results in decreased expression of SOD1 mRNA (PMID 11756571)
- Estradiol promotes the reaction [Medroxyprogesterone Acetate results in increased activity of SOD1 protein] (PMID 11756571)
- [Estradiol co-treated with Medroxyprogesterone Acetate] results in increased activity of SOD2 protein (PMID 12093828)
- [Estradiol co-treated with Medroxyprogesterone Acetate] results in increased expression of SOD2 mRNA (PMID 12093828)
- [Estradiol co-treated with Progesterone] results in decreased expression of SOD2 mRNA (PMID 20660070)
- [Estradiol co-treated with [sodium arsenite results in increased abundance of Arsenic]] results in increased expression of SOD2 protein (PMID 35747940)
- [Estradiol co-treated with TGFB1 protein] results in decreased expression of SOD2 mRNA (PMID 30165855)
- Estradiol inhibits the reaction [Hydrogen Peroxide results in decreased expression of SOD2 mRNA] (PMID 36567042)
- Estradiol inhibits the reaction [Hydrogen Peroxide results in decreased expression of SOD2 protein] (PMID 36567042)
- protein kinase inhibitor peptide inhibits the reaction [[Estradiol co-treated with Medroxyprogesterone Acetate] results in increased activity of SOD2 protein] (PMID 12093828)
- Ascorbic Acid inhibits the reaction [Estradiol results in decreased expression of SOD3 mRNA] (PMID 25130429)
- Ascorbic Acid inhibits the reaction [Estradiol results in decreased expression of SOD3 protein] (PMID 25130429)
- [Estradiol co-treated with TGFB1 protein] results in decreased expression of SOD3 mRNA (PMID 30165855)
- Resveratrol inhibits the reaction [Estradiol results in decreased expression of SOD3 mRNA] (PMID 25130429)
- Resveratrol inhibits the reaction [Estradiol results in decreased expression of SOD3 protein] (PMID 25130429)
- [Progesterone co-treated with Estradiol] results in increased expression of SORBS2 mRNA (PMID 17404688)
- [Estradiol co-treated with TGFB1 protein] results in decreased expression of SORCS2 mRNA (PMID 30165855)
- [Estradiol co-treated with TGFB1 protein] results in decreased expression of SORL1 mRNA (PMID 30165855)
- [Estradiol co-treated with TGFB1 protein] results in decreased expression of SOSTDC1 mRNA (PMID 30165855)
- [Estradiol co-treated with TGFB1 protein] results in decreased expression of SOWAHB mRNA (PMID 30165855)
- [Estradiol co-treated with TGFB1 protein] results in increased expression of SOWAHC mRNA (PMID 30165855)
- [Progesterone co-treated with Estradiol] results in decreased expression of SOX11 mRNA (PMID 17404688)
- [Arsenic co-treated with Estradiol] results in decreased expression of SOX2 mRNA (PMID 33047385)
- [Estradiol co-treated with Tetrachlorodibenzodioxin] results in decreased expression of SOX3 mRNA (PMID 19619570)
- [Estradiol co-treated with Progesterone] results in decreased expression of SOX4 mRNA (PMID 20660070)
- [Estradiol co-treated with TGFB1 protein] results in increased expression of SOX4 mRNA (PMID 30165855)
- [Progesterone co-treated with Estradiol] results in decreased expression of SOX4 mRNA (PMID 17404688)
- [Estradiol co-treated with TGFB1 protein] results in decreased expression of SOX6 mRNA (PMID 30165855)
- [Estradiol co-treated with Progesterone] results in increased expression of SOX7 mRNA (PMID 20660070)
- [Arsenic co-treated with Estradiol] results in decreased expression of SOX9 mRNA (PMID 33047385)
- [Estradiol co-treated with Tetrachlorodibenzodioxin] results in increased expression of SOX9 mRNA (PMID 19619570)
- [Estradiol co-treated with TGFB1 protein] results in increased expression of SOX9 mRNA (PMID 30165855)
- [Progesterone co-treated with Estradiol] results in decreased expression of SOX9 mRNA (PMID 17404688)
- [Estradiol co-treated with bisphenol A] results in increased expression of SP1 mRNA (PMID 29783106)
- Estradiol promotes the reaction [SP1 protein binds to VDR promoter] (PMID 17088408)
- U 0126 inhibits the reaction [Estradiol results in increased activity of SP1 protein] (PMID 17088408)
- [Estradiol co-treated with Tetrachlorodibenzodioxin] results in increased expression of SP100 mRNA (PMID 19619570)
- [Estradiol co-treated with Tetrachlorodibenzodioxin] results in increased expression of SP110 mRNA (PMID 19619570)
- [Estradiol co-treated with TGFB1 protein] results in decreased expression of SP6 mRNA (PMID 30165855)
- Fulvestrant inhibits the reaction [Estradiol results in increased expression of SP7 mRNA] (PMID 17689939)
- [Estradiol co-treated with Tetrachlorodibenzodioxin] results in increased expression of SPAG4 mRNA (PMID 19619570)
- [Estradiol co-treated with TGFB1 protein] results in increased expression of SPARC mRNA (PMID 30165855)
- [Estradiol co-treated with Progesterone] results in increased expression of SPARCL1 mRNA (PMID 20660070)
- [Progesterone co-treated with Estradiol] results in increased expression of SPARCL1 mRNA (PMID 17404688)
- [Estradiol co-treated with TGFB1 protein] results in decreased expression of SPATA13 mRNA (PMID 30165855)
- [Estradiol co-treated with TGFB1 protein] results in decreased expression of SPATA6L mRNA (PMID 30165855)
- [Estradiol co-treated with TGFB1 protein] results in increased expression of SPDEF mRNA (PMID 30165855)
- [Estradiol co-treated with TGFB1 protein] results in increased expression of SPDL1 mRNA (PMID 30165855)
- [Estradiol co-treated with TGFB1 protein] results in increased expression of SPHK1 mRNA (PMID 30165855)
- [Estradiol co-treated with Progesterone] results in increased expression of SPINK5 mRNA (PMID 20660070)
- [Progesterone co-treated with Estradiol] results in decreased expression of SPN mRNA (PMID 18692832)
- [Estradiol co-treated with TGFB1 protein] results in increased expression of SPOCD1 mRNA (PMID 30165855)
- [Estradiol co-treated with Tetrachlorodibenzodioxin] results in decreased expression of SPOCK1 mRNA (PMID 19619570)
- [Estradiol co-treated with TGFB1 protein] results in increased expression of SPOCK1 mRNA (PMID 30165855)
- [Estradiol co-treated with TGFB1 protein] results in decreased expression of SPOCK2 mRNA (PMID 30165855)
- [Estradiol co-treated with TGFB1 protein] results in increased expression of SPON1 mRNA (PMID 30165855)
- [Progesterone co-treated with Estradiol] results in decreased expression of SPON1 mRNA (PMID 17404688)
- [Estradiol co-treated with Progesterone] results in decreased expression of SPP1 mRNA (PMID 20660070)
- Fulvestrant inhibits the reaction [Estradiol results in decreased expression of SPP1 mRNA] (PMID 31646340)
- [Progesterone co-treated with Estradiol] results in increased expression of SPP1 mRNA (PMID 20226447)
- [Estradiol co-treated with TGFB1 protein] results in increased expression of SPRED1 mRNA (PMID 30165855)
- [Estradiol co-treated with TGFB1 protein] results in increased expression of SPRED3 mRNA (PMID 30165855)
- [Estradiol co-treated with Tetrachlorodibenzodioxin] results in decreased expression of SPRR1A mRNA (PMID 19619570)
- [Estradiol co-treated with Tetrachlorodibenzodioxin] results in decreased expression of SPRR1B mRNA (PMID 19619570)
- [Estradiol co-treated with TGFB1 protein] results in decreased expression of SPRY1 mRNA (PMID 30165855)
- [Estradiol co-treated with Progesterone] results in decreased expression of SPRY4 mRNA (PMID 20660070)
- [Estradiol co-treated with TGFB1 protein] results in increased expression of SPRY4 mRNA (PMID 30165855)
- [Estradiol co-treated with Progesterone] results in decreased expression of SPTBN1 mRNA (PMID 20660070)
- [Estradiol co-treated with TGFB1 protein] results in increased expression of SPTBN5 mRNA (PMID 30165855)
- [Estradiol co-treated with TGFB1 protein] results in decreased expression of SPTSSB mRNA (PMID 30165855)
- [Estradiol co-treated with TGFB1 protein] results in decreased expression of SQOR mRNA (PMID 30165855)
- 4-(6-bromo-1,3-benzodioxol-5-yl)-3a,4,5,9b-3H-cyclopenta(c)quinoline inhibits the reaction [Estradiol results in increased phosphorylation of SRC protein] (PMID 31468104)
- AG 1879 inhibits the reaction [Estradiol results in increased phosphorylation of SRC protein] (PMID 18544561)
- [Estradiol co-treated with TGFB1 protein] results in increased expression of SRC mRNA (PMID 30165855)
- Estradiol results in increased phosphorylation of and results in increased activity of SRC protein (PMID 20206645)
- Benzo(a)pyrene inhibits the reaction [Estradiol inhibits the reaction [Oleic Acid results in increased expression of SREBF1 mRNA]] (PMID 31730885)
- Benzo(a)pyrene inhibits the reaction [Estradiol inhibits the reaction [Oleic Acid results in increased expression of SREBF1 protein]] (PMID 31730885)
- Estradiol inhibits the reaction [6-(4-chlorophenyl)imidazo(2,1-b)(1,3)thiazole-5-carbaldehyde O-(3,4-dichlorobenzyl)oxime results in decreased expression of SREBF1 mRNA] (PMID 21768169)
- Estradiol inhibits the reaction [Oleic Acid results in increased expression of SREBF1 mRNA] (PMID 31730885, 38191086)
- Estradiol inhibits the reaction [Oleic Acid results in increased expression of SREBF1 protein] (PMID 31730885)
- Estradiol inhibits the reaction [Phenobarbital results in decreased expression of SREBF1 mRNA] (PMID 21768169)
- Estradiol inhibits the reaction [T0901317 results in increased expression of SREBF1 mRNA] (PMID 38191086)
- [Progesterone co-treated with Estradiol] inhibits the reaction [6-(4-chlorophenyl)imidazo(2,1-b)(1,3)thiazole-5-carbaldehyde O-(3,4-dichlorobenzyl)oxime results in decreased expression of SREBF1 mRNA] (PMID 21768169)
- [Progesterone co-treated with Estradiol] inhibits the reaction [Phenobarbital results in decreased expression of SREBF1 mRNA] (PMID 21768169)
- [Estradiol co-treated with TGFB1 protein] results in decreased expression of SRGAP3 mRNA (PMID 30165855)
- [Estradiol co-treated with Progesterone] results in increased expression of SRGN mRNA (PMID 20660070)
- [Estradiol co-treated with Norethindrone Acetate] results in increased expression of SRPK1 mRNA (PMID 22217510)
- [Estradiol co-treated with Progesterone] results in increased expression of SRPX mRNA (PMID 20660070)
- [Estradiol co-treated with TGFB1 protein] results in increased expression of SRPX mRNA (PMID 30165855)
- [Progesterone co-treated with Estradiol] results in increased expression of SRPX mRNA (PMID 17404688)
- [Estradiol co-treated with TGFB1 protein] results in increased expression of SRRM3 mRNA (PMID 30165855)
- [Estradiol co-treated with Bucladesine co-treated with Medroxyprogesterone Acetate] results in decreased expression of SRSF7 mRNA (PMID 20823114)
- [Estradiol co-treated with TGFB1 protein] results in decreased expression of SSBP2 mRNA (PMID 30165855)
- [Estradiol co-treated with TGFB1 protein] results in increased expression of SSC5D mRNA (PMID 30165855)
- [Estradiol co-treated with TGFB1 protein] results in increased expression of SSH1 mRNA (PMID 30165855)
- [Estradiol co-treated with Progesterone] results in decreased expression of SSPN mRNA (PMID 20660070)
- [Estradiol co-treated with TGFB1 protein] results in increased expression of SSR3 mRNA (PMID 30165855)
- [Estradiol co-treated with TGFB1 protein] results in decreased expression of SSUH2 mRNA (PMID 30165855)
- [Estradiol co-treated with Progesterone] results in decreased expression of ST14 mRNA (PMID 20660070)
- [Estradiol co-treated with TGFB1 protein] results in decreased expression of ST14 mRNA (PMID 30165855)
- [Estradiol co-treated with Progesterone] results in decreased expression of ST3GAL1 mRNA (PMID 20660070)
- [Estradiol co-treated with Tetrachlorodibenzodioxin] results in increased expression of ST3GAL1 mRNA (PMID 19619570)
- [Estradiol co-treated with TGFB1 protein] results in increased expression of ST3GAL1 mRNA (PMID 30165855)
- [Estradiol co-treated with TGFB1 protein] results in increased expression of ST3GAL4 mRNA (PMID 30165855)
- [Estradiol co-treated with Progesterone] results in decreased expression of ST3GAL5 mRNA (PMID 20660070)
- [Estradiol co-treated with Progesterone] results in increased expression of ST3GAL6 mRNA (PMID 20660070)
- [Estradiol co-treated with Progesterone] results in increased expression of ST6GALNAC1 mRNA (PMID 20660070)
- [Estradiol co-treated with TGFB1 protein] results in decreased expression of ST6GALNAC1 mRNA (PMID 30165855)
- [Estradiol co-treated with TGFB1 protein] results in decreased expression of ST6GALNAC2 mRNA (PMID 30165855)
- [Progesterone co-treated with Estradiol] results in decreased expression of ST7 mRNA (PMID 17404688)
- [Estradiol co-treated with Tetrachlorodibenzodioxin] results in increased expression of ST8SIA4 mRNA (PMID 19619570)
- [Estradiol co-treated with Progesterone] results in decreased expression of STAMBPL1 mRNA (PMID 20660070)
- [Estradiol co-treated with Progesterone] results in decreased expression of STAP1 mRNA (PMID 21453500)
- [Estradiol co-treated with TGFB1 protein] results in decreased expression of STAP2 mRNA (PMID 30165855)
- [Estradiol co-treated with Norethindrone Acetate] results in increased expression of STARD10 mRNA (PMID 22217510)
- [Estradiol co-treated with Tetrachlorodibenzodioxin] results in increased expression of STARD13 mRNA (PMID 19619570)
- [Estradiol co-treated with TGFB1 protein] results in decreased expression of STARD5 mRNA (PMID 30165855)
- [Estradiol co-treated with TGFB1 protein] results in increased expression of STARD9 mRNA (PMID 30165855)
- [Estradiol co-treated with Tetrachlorodibenzodioxin] results in increased expression of STAT1 mRNA (PMID 19619570)
- alpha-cyano-(3,4-dihydroxy)-N-benzylcinnamide inhibits the reaction [Raloxifene Hydrochloride inhibits the reaction [Estradiol results in increased phosphorylation of STAT3 protein]] (PMID 17336289)
- Raloxifene Hydrochloride inhibits the reaction [Estradiol results in increased phosphorylation of STAT3 protein] (PMID 17336289)
- [Estradiol co-treated with TGFB1 protein] results in decreased expression of STAT4 mRNA (PMID 30165855)
- 4-(2-aminoethyl)benzenesulfonylfluoride inhibits the reaction [[Estradiol co-treated with Progesterone] results in decreased expression of STC1 mRNA] (PMID 20660070)
- [Estradiol co-treated with Progesterone] results in decreased expression of STC1 mRNA (PMID 20660070)
- [Estradiol co-treated with TGFB1 protein] results in decreased expression of STC1 mRNA (PMID 30165855)
- N-(2(R)-2-(hydroxamidocarbonylmethyl)-4-methylpentanoyl)-L-tryptophan methylamide inhibits the reaction [[Estradiol co-treated with Progesterone] results in decreased expression of STC1 mRNA] (PMID 20660070)
- pepstatin inhibits the reaction [[Estradiol co-treated with Progesterone] results in decreased expression of STC1 mRNA] (PMID 20660070)
- [Progesterone co-treated with Estradiol] results in decreased expression of STC1 mRNA (PMID 17404688)
- U 0126 promotes the reaction [[Estradiol co-treated with Progesterone] results in decreased expression of STC1 mRNA] (PMID 20660070)
- 4-(2-aminoethyl)benzenesulfonylfluoride inhibits the reaction [[Estradiol co-treated with Progesterone] results in decreased expression of STC2 mRNA] (PMID 20660070)
- [Estradiol co-treated with Progesterone] results in decreased expression of STC2 mRNA (PMID 20660070)
